A biosynthetic gene cluster
Organism: Enterococcus faecalis OG1RF (NCBI taxon 474186)
Biosynthetic class: saccharide
Locus: AF071085.1
Annotation: completeness unknown, quality questionable.

Genes, in cluster order
- AAC35914.1 (178 aa, + strand): methionine aminopeptidase A. predicted role: biosynthetic, additional
- AAC35915.1 (302 aa, + strand): Orfde2
- AAC35916.1 (330 aa, + strand): Orfde3. predicted role: biosynthetic, additional; domains Glycos_transf_4
- AAC35917.1 (279 aa, + strand): putative glycosyl transferase. predicted role: biosynthetic, additional; domains Glycos_transf_2
- AAC35918.1 (282 aa, + strand): putative glycosyl transferase. predicted role: biosynthetic, additional; domains Glycos_transf_2
- AAC35919.1 (194 aa, + strand): putative glycosyl transferase. predicted role: biosynthetic, additional; domains Glycos_transf_2
- AAC35920.1 (288 aa, + strand): putative glucose-1-phosphate thymidyl transferase. predicted role: biosynthetic, additional; domains NTP_transf_3
- AAC35921.1 (190 aa, + strand): dTDP-4-dehydrorhamnose 3,5-epimerase. predicted role: biosynthetic, additional; domains dTDP_sugar_isom
- AAC35922.1 (342 aa, + strand): putative dTDP-glucose-4,6-dehydratase. predicted role: biosynthetic, additional; domain order NAD_binding_4
- AAC35923.1 (299 aa, + strand): putative dTDP-4-keto-L-rhamnose reductase. predicted role: biosynthetic, additional; domain order NAD_binding_4
- AAC35924.2 (241 aa, + strand): putative glycosyl transferase. predicted role: biosynthetic, additional; domains Glycos_transf_2
- AAC35925.1 (264 aa, + strand): putative ABC transporter permease
- AAC35926.1 (226 aa, + strand): ABC transporter ATP-binding protein. predicted role: transport
- AAC35927.1 (174 aa, + strand): Orfde13
- AAC35928.1 (393 aa, + strand): Orfde14
- AAC35929.1 (535 aa, + strand): putative glycosyl transferase. predicted role: biosynthetic, additional; domains Glycos_transf_2
- AAC35930.1 (706 aa, + strand): putative glycosyl transferase. predicted role: biosynthetic, additional; domains Glycos_transf_2

References: PMID 9712783

This cluster makes polysaccharide (MIBiG BGC0000792).

Compounds
- polysaccharide